Polyamines (cpd27894) in ModelSEED biochemistry

Synonyms: a polyamine

MetaCyc Polyamines

Formed in:
- H2O [inside] + ATP [inside] + Polyamines [outside] => ADP [inside] + Phosphate [inside] + H+ [inside] + Polyamines [inside] (rxn18664, EC 3.6.3.31, 7.6.2.k)
- Polyamines [outside] <=> Polyamines [inside] (rxn29878)